HcpR regulon
Thermotoga sp. RQ2, RegPrecise 3

Biological process: Nitrosative stress response
Effector: Nitric oxide
Regulator family: CRP
Regulator locus tag: TRQ2_1644
Regulog: HcpR - Thermotogales
Regulator type: Transcription factor
Regulation mode: activator
Size: 2 genes in 2 operons
Method: comparative genomics reconstruction; positions are relative to the first gene's start codon

Regulated operons:
- hcp. Site: CCCGTAACAATTGTTACGGA at -80 (score 6.7). Genes: hcp (TRQ2_1643): Hydroxylamine reductase (EC 1.7.-.-).
- hcpR. Site: TCCGTAACAATTGTTACGGG at -31 (score 6.7). Genes: hcpR (TRQ2_1644): Transcriptional regulator HcpR, Crp/Fnr family.
